ion channel POLLUX/CASTOR
KEGG ortholog K21866
Symbol: POLLUX, DMI1, CASTOR

## Functional classification
- KEGG Orthology (KO) > Brite Hierarchies > Protein families: signaling and cellular processes > Transporters
- Transporters > Other transporters > Pores ion channels

## Genes in model organisms
- Arabidopsis thaliana (thale cress): AT5G49960
- Oryza sativa japonica (Japanese rice): OsPOLLUX, OsCASTOR

## Cross-references
- TC: 1.A.1.23

## References
- Imaizumi-Anraku H et al. Plastid proteins crucial for symbiotic fungal and bacterial entry into plant roots. Nature 433:527-31 (2005) doi:10.1038/nature03237
